Automatic matches of the figure's words to Homo sapiens gene names (unchecked): CRTC2, SDS, GNAQ, HLA-DRB1

Caption: Schema of the study.A, the glucagon pathway initiates when glucagon (GCG) binds with its cognate receptor (GCGR) and triggers the downstream pathway. This pathway follows two routes; in the first one, the suppressor of MEK2 (SMEK2) complex dephosphorylates cAMP-response element binding protein (CREB) regulated transcriptional coactivator 2 (CRTC2) that subsequently binds with CREB and induces the transcription of target genes. The second route follows the guanine protein subunit α Q (GNAQ) and involves the Forkhead box protein O1 (FoxO1) signaling pathway, where protein arginine N-methyltransferase 1 (PRMT1) methylates FOXO1, which forms a complex with peroxisome proliferator-activated receptor gamma coactivator 1-α (PGC-1α) and induces the gluconeogenesis-related genes. B, the workflow that was adopted to perform the LC-MS/MS study. CBP, CREB-binding protein; Crtc2LKO, liver-specific Crtc2 knockout; FASP, filter-aided sample preparation; PD, proteome discoverer; PP4C, protein phosphatase 4 catalytic subunit; SDS, sodium dodecyl sulfate.
Paper: CREB-Regulated Transcriptional Coactivator 2 Proteome Landscape is Modulated by SREBF1. Jae Min Lim, et al. Mol Cell Proteomics. 2023 Oct;22(10):100637. PMC10522995, F1
Pathway figure: CREB-Regulated Transcriptional Coactivator 2 Proteome Landscape is Modulated by SREBF1
